A lipid-related gene of Homo sapiens (LIPID MAPS Proteome Database).

EC Number: 3.1.4.4
Summary: This gene encodes a member of the phospholipase D (PLD) family of enzymes that catalyze the hydrolysis of membrane phospholipids. The encoded protein is a single-pass type II membrane protein and contains two PLD phosphodiesterase domains. This protein influences processing of amyloid-beta precursor protein. Mutations in this gene are associated with Alzheimer disease risk. Alternatively spliced transcript variants encoding the same protein have been found for this gene. [provided by RefSeq, Apr 2014]
Catalytic Activity: A phosphatidylcholine + H(2)O = choline + a phosphatidate.
Disease: Alzheimer disease 19 (AD19) [MIM
Function: Probably involved in APP processing.
Ptm: Glycosylated. {ECO
Similarity: Belongs to the phospholipase D family.
Similarity: Contains 2 PLD phosphodiesterase domains.
Subcellular Location: Endoplasmic reticulum membrane ; Single-pass type II membrane protein .
Subunit: Interacts with APP.
Tissue Specificity: Widely expressed. In the brain, high levels of expression are detected in the frontal, temporal and occipital cortices and hippocampus. Expressed at low level in corpus callosum. {ECO
KEGG pathways: Ether lipid metabolism; Glycerophospholipid metabolism
Reactome pathways: Role of phospholipids in phagocytosis; Synthesis of PG
GO function: N-acylphosphatidylethanolamine-specific phospholipase D activity (IEA); phospholipase D activity (TAS)
GO process: cell death (IEA); glycerophospholipid biosynthetic process (TAS); lipid catabolic process (IEA); phosphatidylglycerol biosynthetic process (TAS); phospholipid metabolic process (TAS); small molecule metabolic process (TAS)
GO component: endoplasmic reticulum (IEA); extracellular vesicular exosome (IDA); integral component of membrane (IEA)
Domains: Phospholipase D/Transphosphatidylase

The entry described above is PLD3, phospholipase D family, member 3 (Homo sapiens).